N5-methyl-tetrahydrosarcinapterin (cpd15893) in ModelSEED biochemistry

formula C36H50N7O19P, charge -4, mass 915.0

BiGG mh4spt

Formed in:
- H2O + Acetyl-CoA + 2 ferredoxin (oxidized) 2[4Fe-4S] + tetrahydrosarcinapterin <=> CoA + CO2 + 2 H+ + 2 ferredoxin (reduced) 2[4Fe-4S] + N5-methyl-tetrahydrosarcinapterin (rxn10478)
- coenzyme ferredoxin 420-2 (reduced) + N5,N10-methylene-5,6,7,8-tetrahydromethanopterin <=> coenzyme ferredoxin 420-2 (oxidized) + N5-methyl-tetrahydrosarcinapterin (rxn10516)
Consumed in:
- 1.7 Na+ [inside] + CoM [inside] + N5-methyl-tetrahydrosarcinapterin [inside] <=> 1.7 Na+ [outside] + Methyl CoM [inside] + tetrahydrosarcinapterin [inside] (rxn10576)